MNXR200580: reaction in the MetaNetX namespace

Reaction: L-threonine (MNXM142) + a tRNAIle (MNXM90879) = an L-threonyl-[tRNAIle] (MNXM1563147) + H2O (WATER)
Not balanced or not checked.
EC numbers: 3.1.1

The same reaction in each source database:
- MetaCyc RXN0-7431: an L-threonyl-[tRNAIle] + H2O => a tRNAIle + L-threonine + H+
